LldR regulon
Renibacterium salmoninarum ATCC 33209, RegPrecise 3

Biological process: Lactate utilization
Effector: L-lactate
Regulator family: GntR/Others
Regulator locus tag: RSal33209_2721
Regulog: LldR - Micrococcineae
Regulator type: Transcription factor
Size: 2 genes in 2 operons
Method: comparative genomics reconstruction; positions are relative to the first gene's start codon

Regulated operons:
- lldR. Sites: TGTGGTTGGACCATA at -36 (score 5.1); TGTGGTCCTACCACA at 1 (score 5.6). Genes: lldR (RSal33209_2721): Lactate-responsive regulator LldR in Actinobacteria, GntR family.
- lldD. Sites: TGTGGTAGGACCACA at -24 (score 5.6); TATGGTCCAACCACA at 13 (score 5.1). Genes: lldD (RSal33209_2722): L-lactate dehydrogenase (EC 1.1.2.3).
